carmofur
Daphnia magna, Comparative Toxicogenomics Database, MeSH C017367

Effects on cell and tissue processes:
- carmofur results in decreased multicellular organism reproduction (PMID 28542405)
